MNXR167906: reaction in the MetaNetX namespace

Reaction: 1-O-hexadecyl-sn-glycero-3-phosphate (MNXM116015) + NADP(+) (MNXM5) = 1-O-hexadecylglycerone 3-phosphate (MNXM145649) + H(+) (MNXM1) + NADPH (MNXM738702)
Mass and charge balanced.
Compounds:
- 1-O-hexadecyl-sn-glycero-3-phosphate (MNXM116015; chebi:77580), C19H39O6P, charge -2, SMILES CCCCCCCCCCCCCCCCOC[C@@H](O)COP(=O)([O-])[O-]
- NADP(+) (MNXM5; chebi:58349), C21H25N7O17P3, charge -3, SMILES NC(=O)C1=CC=C[N+]([C@@H]2O[C@H](COP(=O)([O-])OP(=O)([O-])OC[C@H]3O[C@@H](N4C=NC5=C4N=CN=C5N)[C@H](OP(=O)([O-])[O-])[C@@H]3O)[C@@H](O)[C@H]2O)=C1
- 1-O-hexadecylglycerone 3-phosphate (MNXM145649; chebi:77429), C19H37O6P, charge -2, SMILES CCCCCCCCCCCCCCCCOCC(=O)COP(=O)([O-])[O-]
- H(+) (MNXM1; mnx:PROTON), H, charge 1, SMILES [H+]
- NADPH (MNXM738702; chebi:57783), C21H26N7O17P3, charge -4, SMILES NC(=O)C1=CN([C@@H]2O[C@H](COP(=O)([O-])OP(=O)([O-])OC[C@H]3O[C@@H](N4C=NC5=C4N=CN=C5N)[C@H](OP(=O)([O-])[O-])[C@@H]3O)[C@@H](O)[C@H]2O)C=CC1

The same reaction in each source database:
- Rhea 40939: 1-O-hexadecylglycerone 3-phosphate + NADPH + H(+) = 1-O-hexadecyl-sn-glycero-3-phosphate + NADP(+)
